Transport in Escherichia coli W
Subsystem of iEC1364_W, a genome-scale metabolic model of Escherichia coli W. It holds 27 reactions and 11 genes.
The model file names no subsystems; reactions are grouped by the subsystem or pathway that their identifiers have in BiGG, VMH, KEGG or MetaCyc, so a group may be only a fragment of its pathway.

- Periplasmic protein disulfide isomerase I (reduced) [periplasm] + Ubiquinone-8 [cytosol] => Periplasmic protein disulfide isomerase I (oxidized) [periplasm] + Ubiquinol-8 [cytosol]. DsbA protein reoxidation reaction (aerobic), encoded by dsbA [ECW_m4160] and dsdB [ECW_m1270].
- Periplasmic protein disulfide isomerase I (reduced) [periplasm] + Menaquinone 8 [cytosol] => Periplasmic protein disulfide isomerase I (oxidized) [periplasm] + Menaquinol 8 [cytosol]. DsbA protein reoxidation reaction (anaerobic), encoded by dsbA [ECW_m4160] and dsdB [ECW_m1270].
- 3 Hydroxyphenylacetic acid [periplasm] => 3 Hydroxyphenylacetic acid [cytosol]. HPA permease, encoded by hpaX [ECW_m4707].
- 4 Hydroxyphenylacetic acid [periplasm] => 4 Hydroxyphenylacetic acid [cytosol]. HPA permease, encoded by hpaX [ECW_m4707].
- KDO 2 lipid A [periplasm] => Periplasmic lipid A binding protein [periplasm] + KDO(2)-lipid (A) [extracellular space]. Lipid A transport via vector periplasm to extracellular, encoded by lptD [ECW_m0054] and lptE [ECW_m0695].
- Phosphoethanolamine KDO 2 lipid A [periplasm] => Periplasmic lipid A binding protein [periplasm] + Phosphoethanolamine KDO(2)-lipid (A) [extracellular space]. phosphoethanolamine Lipid A transport via vector periplasm to extracellular, encoded by lptD [ECW_m0054] and lptE [ECW_m0695].
- Phenylacetic acid [periplasm] => Phenylacetic acid [cytosol]. Phenylacetic acid transport, no gene assigned.
- ATP [cytosol] + Core oligosaccharide lipid A with laurate [cytosol] + H2O [cytosol] => ADP [cytosol] + Core oligosaccharide lipid A with laurate [periplasm] + H+ [cytosol] + Phosphate [cytosol]. core oligosaccharide lipid A transport via ABC system periplasm, encoded by msbA [ECW_m1024].
- O6 antigen undecaprenyl diphosphate [cytosol] => O6 antigen undecaprenyl diphosphate [periplasm]. O6 antigen  flippase  cytoplasm to periplasm, encoded by wzx [ECW_m2198].
- 3 Nitrotyramine [extracellular space] <=> 3 Nitrotyramine [periplasm]. 3 Nitrotyramine transport via diffusion  extracellular to periplasm, no gene assigned.
- Core oligosaccharide lipid A with abundances [periplasm] => Periplasmic lipid A binding protein [periplasm] + Core oligosaccharide lipid A [extracellular space]. core oligosaccharide lipid A transport via vector  periplasm to extracellular, encoded by lptD [ECW_m0054] and lptE [ECW_m0695].
- 4 Hydroxy 3 Nitro Phenylacetaldehyde [periplasm] => 4 Hydroxy 3 Nitro Phenylacetaldehyde [cytosol]. 4 hydroxy 3 nitrophenylacetaldehyde reversible transport via proton symport  periplasm, no gene assigned.
- 4-Hydroxyphenylacetaldehyde [periplasm] => 4-Hydroxyphenylacetaldehyde [cytosol]. 4 hydroxyphenylacetaldehyde transport, no gene assigned.
- O6 antigen x4 core oligosaccharide lipid A [periplasm] => Periplasmic lipid A binding protein [periplasm] + O6 antigen x4 core oligosaccharide lipid A [extracellular space]. O6 antigen  x4  core oligosaccharide lipid A transport  periplasm to extracellular, encoded by lptD [ECW_m0054] and lptE [ECW_m0695].
- 3,4-Dihydroxyphenylacetaldehyde [periplasm] => 3,4-Dihydroxyphenylacetaldehyde [cytosol]. 3 4 dihydroxyphenylacetaldehyde transport, no gene assigned.
- 2,3,2'3'-Tetrakis(beta-hydroxymyristoyl)-D-glucosaminyl-1,6-beta-D-glucosamine 1,4'-bisphosphate [cytosol] => 2,3,2'3'-Tetrakis(beta-hydroxymyristoyl)-D-glucosaminyl-1,6-beta-D-glucosamine 1,4'-bisphosphate [periplasm]. lipid IVa transport, encoded by yhjD [ECW_m3785] or msbA [ECW_m1024].
- 2 3 2'3' Tetrakis beta hydroxymyristoyl D glucosaminyl 1 6 beta D glucosamine 1 4' bisphosphate [periplasm] => Periplasmic lipid A binding protein [periplasm] + 2,3,2'3'-Tetrakis(beta-hydroxymyristoyl)-D-glucosaminyl-1,6-beta-D-glucosamine 1,4'-bisphosphate [extracellular space]. Lipid IVa transport via vector periplasm to extracellular, encoded by lptD [ECW_m0054] and lptE [ECW_m0695].
- enterobacterial common antigen x4 core oligosaccharide lipid A [periplasm] => Periplasmic lipid A binding protein [periplasm] + (enterobacterial common antigen)x4 core oligosaccharide lipid A [extracellular space]. enterobacterial common antigen  x4  core oligosaccharide lipid A transport  periplasm to extracellular, encoded by lptD [ECW_m0054] and lptE [ECW_m0695].
- 4 Amino 4 deoxy L arabinose modified core oligosaccharide lipid A [periplasm] => Periplasmic lipid A binding protein [periplasm] + 4-Amino-4-deoxy-L-arabinose modified core oligosaccharide lipid A [extracellular space]. arabinose modified core oligosaccharide lipid A transport via vector  periplasm to extracellular, encoded by lptD [ECW_m0054] and lptE [ECW_m0695].
- Cold adapted KDO 2 lipid A [periplasm] => Periplasmic lipid A binding protein [periplasm] + Cold adapted KDO(2)-lipid (A) [extracellular space]. cold Lipid A transport via vector periplasm to extracellular, encoded by lptD [ECW_m0054] and lptE [ECW_m0695].
- CDPglycerol [cytosol] + H+ [periplasm] + Diphosphate [cytosol] => CTP [cytosol] + Glycerol 3-phosphate [cytosol] + H+ [cytosol]. 2.7.7.39-RXN, encoded by ECW_m0264.
- 1' 4' bisphosphoethanolamin lipidIVa [periplasm] => 1' 4' bisphosphoethanolamin lipidIVa [extracellular space] + Periplasmic lipid A binding protein [periplasm]. diphosphoethanolamine lipid IVa transport via vector periplasm to extracellular, encoded by lptD [ECW_m0054] and lptE [ECW_m0695].
- 2 3 2'3' Tetrakis beta hydroxymyristoyl D glucosaminyl 1 6 beta D glucosamine 1 4' bisphosphate [periplasm] => Periplasmic lipid A binding protein [periplasm] + 2 3 2'3' Tetrakis beta hydroxymyristoyl D glucosaminyl 1 6 beta D glucosamine 1 4' bisphosphate [extracellular space]. Lipid IVa core transport via vector periplasm to extracellular, encoded by lptD [ECW_m0054] and lptE [ECW_m0695].
- Undecaprenyl-diphospho-N-acetylmuramoyl-(N-acetylglucosamine)-L-ala-D-glu-meso-2,6-diaminopimeloyl-D-ala-D-ala [cytosol] => Undecaprenyl-diphospho-N-acetylmuramoyl-(N-acetylglucosamine)-L-ala-D-glu-meso-2,6-diaminopimeloyl-D-ala-D-ala [periplasm]. lipid II flippase, encoded by murJ [ECW_m1176].
- ATP [cytosol] + H2O [cytosol] + KDO 2 lipid A [cytosol] => ADP [cytosol] + H+ [cytosol] + KDO 2 lipid A [periplasm] + Phosphate [cytosol]. lipidA  A Structure  transport via ABC system  periplasm, encoded by msbA [ECW_m1024].
- ATP [cytosol] + H2O [cytosol] + KDO 2 lipid A with laurate [cytosol] => ADP [cytosol] + H+ [cytosol] + KDO 2 lipid A with laurate [periplasm] + Phosphate [cytosol]. lipidA  B Structure  transport via ABC system  periplasm, encoded by msbA [ECW_m1024].
- 4-Hydroxyphenylacetate [cytosol] + FADH2 [cytosol] + H+ [cytosol] + O2 [cytosol] => 3-4-Dihydroxyphenylacetate [cytosol] + FAD [cytosol] + H2O [cytosol] + H+ [periplasm]. RXN-8505, encoded by hpaC [ECW_m4704].

Genes: dsbA, dsdB, hpaX, lptD, lptE, msbA, wzx, yhjD, ECW_m0264, murJ, hpaC